Copanlisib hydrochloride hydrate (JAN)
KEGG drug D10798
Also called: Aliqopa (TN)

Properties:
Formula: C23H28N8O4. 2HCl. xH2O

Efficacy:
Antineoplastic, Phosphatidylinositol 3-kinase inhibitor

Diseases:
Follicular lymphoma

Targets:
PIK3CA
PIK3CD

Pathways of the targets:
PI3K-Akt signaling pathway (hsa04151)
Pathways in cancer (hsa05200)

Metabolism:
Enzyme: CYP3A; CYP1A1

Class:
Antineoplastic
DG03139  PI3K inhibitor
Metabolizing enzyme substrate
DG01891  CYP1A1 substrate
DG01633  CYP3A/CYP3A4 substrate

Classification:
Anatomical Therapeutic Chemical (ATC) classification > L ANTINEOPLASTIC AND IMMUNOMODULATING AGENTS > L01 ANTINEOPLASTIC AGENTS > L01E PROTEIN KINASE INHIBITORS > L01EM Phosphatidylinositol-3-kinase (Pi3K) inhibitors > L01EM02 Copanlisib
USP drug classification > Antineoplastics > Molecular Target Inhibitors > Phosphatidylinositol-3-Kinase (PI3K) Inhibitors > Copanlisib
Drug groups > Antineoplastic > DG03139  PI3K inhibitor > DG01926  Copanlisib
Drug groups > Metabolizing enzyme substrate > DG01891  CYP1A1 substrate > DG01926  Copanlisib
Drug groups > Metabolizing enzyme substrate > DG01633  CYP3A/CYP3A4 substrate > DG01926  Copanlisib
Target-based classification of drugs > Enzymes > Transferases (EC2) > Phosphotransferase > PIK3CA
Target-based classification of drugs > Enzymes > Transferases (EC2) > Phosphotransferase > PIK3CD
Drug metabolizing enzymes and transporters [br08309.html] > Drug metabolizing enzymes

Comment:
ATC code: L01EM02
Chemical structure group: DG01926

Cross-references:
PubChem: 316933534
